A biochemical reaction

## Equation
Orthophosphate + Diphosphate + S-Adenosyl-L-methionine <=> ATP + L-Methionine + H2O

## Compounds
H2O (C00001, H2O)
ATP (C00002, C10H16N5O13P3)
Orthophosphate (C00009, H3PO4)
Diphosphate (C00013, H4P2O7)
S-Adenosyl-L-methionine (C00019, C15H22N6O5S)
L-Methionine (C00073, C5H11NO2S)

## Substrate-product pairs
S-Adenosyl-L-methionine / L-Methionine (RC00021)

## Pathways
Cysteine and methionine metabolism (map00270)
One carbon pool by folate (map00670)
Biosynthesis of various plant secondary metabolites (map00999)
Metabolic pathways (map01100)
Biosynthesis of secondary metabolites (map01110)
Biosynthesis of amino acids (map01230)
Biosynthesis of cofactors (map01240)

## Modules
Methionine salvage pathway (M00034)
Methionine degradation (M00035)
Ethylene biosynthesis, methionine => ethylene (M00368)
Cysteine biosynthesis, methionine => cysteine (M00609)
Mugineic acid biosynthesis, methionine => 3-epihydroxymugineic acid (M00953)

Name of this reaction: ATP:L-methionine S-adenosyltransferase
KEGG reaction R00177

## Enzymes
methionine adenosyltransferase (EC 2.5.1.6)

## Orthologs
S-adenosylmethionine synthetase (metK, MAT, K00789): human MAT2B, MAT1A, MAT2A; budding yeast SAM2, SAM1; Arabidopsis SAM1, MAT3, MTO3, SAM-2; E. coli metK

## Comment
possibly intermediate (triphosphate, see)

## Cross-references
RHEA: 21083
